# CLE9
Organism: Arabidopsis thaliana
Protein name: CLAVATA3/ESR (CLE)-related protein 9

Receptors in cell-cell communication lists:
1. AT2G23950: listed by PlantPhoneDB; from literature
2. CLV1 (Receptor protein kinase CLAVATA1): listed by PlantPhoneDB; from STRING
3. CLV2 (Receptor-like protein CLAVATA2): listed by PlantPhoneDB; from literature
4. CRN (Inactive leucine-rich repeat receptor-like protein kinase CORYNE): listed by PlantPhoneDB; from literature
5. PXY: listed by PlantPhoneDB; from STRING